# CYP4 family
Organism: Homo sapiens
Source: scConnect, family

Members (12):
1. CYP4A11, CYP4A22, CYP4B1, CYP4F11, CYP4F12, CYP4F2, CYP4F22, CYP4F3, CYP4F8, CYP4V2, CYP4X1, CYP4Z1